MIBiG BGC0002728: aculene A, aculene B, aculene C, aculene D

Organism: Aspergillus aculeatus ATCC 16872 (NCBI taxon 690307)
Biosynthetic class: NRPS, Type I; terpene
Locus: NW_017962983.1, positions 1125505-1144430. Evidence linking the locus to the compound: Heterologous expression; Knock-out studies
Annotation: completeness unknown, quality questionable, entry retired (Duplicate of BGC0002225).

Compounds
aculene A: SMILES CCC1=CC(=O)[C@@]2(C1=CC=C(C[C@@H]2OC(=O)[C@@H]3CCCN3)C)C; database ids npatlas:NPA007875
aculene B: SMILES CCC1=CC(=O)[C@@]2([C@@H]1CC=C(C[C@@H]2OC(=O)[C@@H]3CCCN3)C)C; database ids npatlas:NPA018704
aculene C: SMILES CCC1=CC(=O)[C@@]2(C1=CC=C(C[C@@H]2O)C)C; database ids npatlas:NPA011710
aculene D

Genes, in cluster order
ASPACDRAFT_119783 (XP_020056252.1; 298 aa, + strand): uncharacterized protein. predicted role: biosynthetic, additional; domains PhyH
ASPACDRAFT_29371 (XP_020056253.1; 1078 aa, + strand): uncharacterized protein. predicted role: biosynthetic; domain order AMP-binding - PCP - Condensation_LCL
ASPACDRAFT_60731 (XP_020056254.1; 442 aa, - strand): uncharacterized protein
ASPACDRAFT_60732 (XP_020056255.1; 514 aa, + strand): uncharacterized protein. predicted role: biosynthetic, additional; domains p450
ASPACDRAFT_78840 (XP_020056256.1; 318 aa, + strand): uncharacterized protein. predicted role: biosynthetic, additional; domains Abhydrolase_6, PF00561
ASPACDRAFT_78841 (XP_020056257.1; 495 aa, - strand): uncharacterized protein. predicted role: biosynthetic, additional; domains p450
ASPACDRAFT_119792 (XP_020056258.1; 530 aa, + strand): uncharacterized protein. predicted role: biosynthetic, additional; domains p450
ASPACDRAFT_43554 (XP_020056259.1; 448 aa, - strand): uncharacterized protein. predicted role: biosynthetic, additional; domains PF00561

References: PMID 31618514

See also: BGC0002225